Pathway: L-isoleucine biosynthesis
Organism: Lactococcus lactis subsp. cremoris (strain MG1363)

Class: Amino-acid biosynthesis

Sub-pathway: L-isoleucine from 2-oxobutanoate
Step 2 of 4: Ketol-acid reductoisomerase (NADP(+)), gene ilvC (llmg_1277), UniProt A2RKQ6, EC 1.1.1.86
  (2R)-2,3-dihydroxy-3-methylbutanoate + NADP(+) = (2S)-2-acetolactate + NADPH + H(+) [RHEA:22068]
  (2R,3R)-2,3-dihydroxy-3-methylpentanoate + NADP(+) = (S)-2-ethyl-2-hydroxy-3-oxobutanoate + NADPH + H(+) [RHEA:13493]
  Cofactors: Mg(2+)
  Evidence for the pathway: by sequence model
Step 3 of 4: Dihydroxy-acid dehydratase, gene ilvD (llmg_1280), UniProt A2RKQ9, EC 4.2.1.9
  (2R)-2,3-dihydroxy-3-methylbutanoate => 3-methyl-2-oxobutanoate + H2O [RHEA:24809]
  (2R,3R)-2,3-dihydroxy-3-methylpentanoate => (S)-3-methyl-2-oxopentanoate + H2O [RHEA:27694]
  Cofactors: [2Fe-2S] cluster, Mg(2+)
  Function: Functions in the biosynthesis of branched-chain amino acids. Catalyzes the dehydration of (2R,3R)-2,3-dihydroxy-3-methylpentanoate (2,3-dihydroxy-3-methylvalerate) into 2-oxo-3-methylpentanoate (2-oxo-3-methylvalerate) and of (2R)-2,3-dihydroxy-3-methylbutanoate (2,3-dihydroxyisovalerate) into 2-oxo-3-methylbutanoate (2-oxoisovalerate), the penultimate precursor to L-isoleucine and L-valine, respectively.
  Evidence for the pathway: by sequence model
